# (S)-lactaldehyde:NADP+ oxidoreductase
KEGG reaction R02260

## Equation
(S)-Lactaldehyde + NADP+ <=> Methylglyoxal + NADPH + H+

## Compounds
  NADPH (C00005, C21H30N7O17P3)
  NADP+ (C00006, C21H29N7O17P3)
  H+ (C00080, H)
  (S)-Lactaldehyde (C00424, C3H6O2)
  Methylglyoxal (C00546, C3H4O2)

## Substrate-product pairs
  NADPH / NADP+ (RC00001)
  (S)-Lactaldehyde / Methylglyoxal (RC00670)

## Pathways
  Pyruvate metabolism (map00620)
  Propanoate metabolism (map00640)
  Metabolic pathways (map01100)

## Enzymes
  methylglyoxal reductase (NADPH) (EC 1.1.1.283)
  2-oxoaldehyde dehydrogenase (NADP+) (EC 1.2.1.49)

## Orthologs
  NADPH-dependent methylglyoxal reductase (GRE2, K17741): budding yeast GRE2
  methylglyoxal/glyoxal reductase (yvgN, K23257)
